Regulon: NrdR regulon
Organism: Saccharomonospora viridis DSM 43017
Source: RegPrecise 3
Regulator type: Transcription factor
Regulation mode: repressor
Size: 4 genes in 2 operons
Method: comparative genomics reconstruction; positions are relative to the first gene's start codon
Biological process: Deoxyribonucleotide biosynthesis
Effector: Deoxyribonucleotides
Regulator family: NrdR
Regulator locus tag: Svir_27580
Regulog: NrdR - Frankineae/Propionibacterineae/Pseudonocardiaceae

Regulated operons:
- nrdR-nrdJ. Site: CCACCACATCTAGTAG at -224 (score 5). Genes: nrdR (Svir_27580): Ribonucleotide reductase transcriptional regulator NrdR; nrdJ (Svir_27570): Ribonucleotide reductase of class II (coenzyme B12-dependent) (EC 1.17.4.1) @ intein-containing.
- nrdA-nrdB. Sites: CGCCCATATCTTGGGT at -149 (score 3.9); CCACTACATGTAGACT at -117 (score 4.2). Genes: nrdA (Svir_16410): Ribonucleotide reductase of class Ia (aerobic), alpha subunit (EC 1.17.4.1); nrdB (Svir_16400): Ribonucleotide reductase of class Ia (aerobic), beta subunit (EC 1.17.4.1).
